Pathway: L-lysine biosynthesis via DAP pathway
Organism: Xanthomonas oryzae pv. oryzae (strain KACC10331 / KXO85)

Class: Amino-acid biosynthesis

Sub-pathway: LL-2,6-diaminopimelate from (S)-tetrahydrodipicolinate (succinylase route)
Step 3 of 3: Succinyl-diaminopimelate desuccinylase, gene dapE (XOO1989), UniProt Q5H1C8, EC 3.5.1.18
  N-succinyl-(2S,6S)-2,6-diaminopimelate + H2O = (2S,6S)-2,6-diaminopimelate + succinate [RHEA:22608]
  Cofactors: Zn(2+), Co(2+)
  Function: Catalyzes the hydrolysis of N-succinyl-L,L-diaminopimelic acid (SDAP), forming succinate and LL-2,6-diaminopimelate (DAP), an intermediate involved in the bacterial biosynthesis of lysine and meso-diaminopimelic acid, an essential component of bacterial cell walls.
  Evidence for the pathway: by sequence model
